A KEGG ortholog group

[Functional classification]
* KEGG Orthology (KO) > Brite Hierarchies > Protein families: metabolism > Peptidases and inhibitors
* Peptidases and inhibitors > Metallo peptidases > Family M12: astacin/adamalysin family

Name of this ortholog: disintegrin and metalloproteinase domain-containing protein 18
KEGG ortholog K16909
Symbol: ADAM18
EC: 3.4.24.-

[Genes in model organisms]
* Homo sapiens (human): ADAM18
* Mus musculus (house mouse): Adam18
* Rattus norvegicus (rat): Adam18

[References]
* Zhu GZ et al. Identification of four novel ADAMs with potential roles in spermatogenesis and fertilization. Gene 234:227-37 (1999) doi:10.1016/S0378-1119(99)00208-5
